Text mining of the figure suggests these Homo sapiens genes: CPT2, FAS, LPL, PC, LDLR, HMGCR, SQLE, ACCS, ACLY

Caption: Lipid metabolism pathways and promising targets for breast cancer treatment. This schematic diagram illustrates the key processes and molecular involved in lipid metabolism, including fatty acid (FA) uptake, De novo lipogenesis (DNL), FA oxidation (FAO) and cholesterol biosynthesis. Extracellular triglycerides are hydrolyzed by lipoprotein lipase (LPL), releasing free FAs for cellular uptake via membrane-associated proteins such as CD36, fatty acid transport protein (FATP), and plasma membrane fatty acid-binding protein (FABP). Intracellularly, acetyl-CoA generated from FAs or glucose enters the tricarboxylic acid (TCA) cycle to produce energy in mitochondria. Acetyl-CoA also serve as a substrate for DNL. This metabolic pathway leads to the synthesis of malonyl-CoA and, ultimately, palmitate, which can subsequently undergo elongation and desaturation processes to yield a diverse array of FAs. These FAs can be modified to form diverse lipids including diacylglycerols (DAGs) and triacylglycerols (TAGs). TAGs are stored in lipid droplets, which regulate lipid storage and release under metabolic demands. Additionally, the cholesterol biosynthesis pathway, which is initiated by acetyl-CoA, proceeds through the formation of intermediate compounds such as farnesyl pyrophosphate (FPP) and squalene, eventually leading to the production of cholesterol. Cholesterol contributes to membrane fluidity and steroid hormone synthesis, with excess cholesterol stored as cholesterol esters in lipid droplets. Importantly, these metabolic pathways altered in breast cancer cells, which is likely associated with cancer progression. Promising therapeutic targets are marked with orange lightning symbols. Created in https://BioRender.com
Paper: Clinical significance of lipid pathway-targeted therapy in breast cancer. Dan Li, et al. Front Pharmacol. 2024;15(NA). PMC11743736, F1
Pathway figure: Lipid metabolism pathways and promising targets for breast cancer treatment
